Pathway figure: Malathion-induced neuroinflammation via activation of the RORGt/STAT3/IL-17 axis and suppression of the FOXP3/STAT5/IL-10 regulatory pathway
Paper: Malathion-induced neurological alterations associated with dysregulation of RORγt/STAT3/IL-17 and FOXP3/STAT5/IL-10 pathways: potential neuroprotective effects of BCG. Nora M. Aborehab, et al. Naunyn Schmiedebergs Arch Pharmacol. 2026 Feb 20;399(8). PMC13269442, F11
Automatic matches of the figure's words to Homo sapiens gene names (unchecked): STAT3, CD4, FOXP3, BAX, BCL2, GFAP

Caption: Schematic illustration of malathion-induced neuroinflammation via activation of the RORγt/STAT3/IL-17 axis and suppression of the FOXP3/STAT5/IL-10 regulatory pathway. BCG administration restores immune balance. BAX, the BCL-2-associated X protein; BCG, Bacillus Calmette–Guérin; BCL2, B-cell leukemia/lymphoma 2 protein; BDNF, brain-derived neurotrophic factor; FOXP3, forkhead box P3; GFAP, glial fibrillary acidic protein; IL, interleukin; RORγt, retinoic acid-related orphan receptor; STAT, signal transducer and activator of transcription
